Pathway figure: Proposed pathway for the production of O-mannosyl-linked HNK-1  epitope
Paper: Receptor Tyrosine Phosphatase β (RPTPβ) Activity and Signaling  Are Attenuated by Glycosylation and Subsequent Cell Surface Galectin-1  Binding. Karen L. Abbott, et al. J Biol Chem. 2008 Nov 28;283(48):33026-33035. PMC2586282, F1

Caption: Proposed pathway for the production of O-mannosyl-linked HNK-1 epitope. POMT1/POMT2 catalyzes the transfer of mannose to a serine or threonine, followed by PomGnT1 adding GlcNAc in β1,2 linkage. GnT-Vb requires the PomGnT1 addition before it can add GlcNAc inβ1,6 linkage. After the addition of galactose residues by β4-galactosyltransferases (β4GalTs), the GlcATs (GlcATsS or GlcATsP) and the HNK-1 sulfotransferase (HNK1ST) form the HNK-1 epitope. LacNac the preferred substrate for a family of lectins known as galectins is circled.
